mip1-2
Dictyostelium discoideum, Gene Ontology annotations (dictyBase)

Regulator gene: DDB_G0273399, MEK1 interacting protein 1

Targets (1):
- mekA (Q55CL6), MAP kinase kinase: target of ubiquitin protein ligase activity, direct assay, PMID 12062087
